Pathway figure: Regulatory Response to Carbon Starvation in Caulobacter crescentus
Paper: Regulatory Response to Carbon Starvation in Caulobacter crescentus . Leticia Britos, et al. PLoS One. 2011;6(4):e18179. PMC3073932, F8

Caption: Shown is an inferred pathway based on our results, suggesting that SigT, HK4 (CC_3474), PhyR, SigU and CC_1532 contribute to the degradation of CtrA upon carbon starvation.
